secimide biosynthetic gene cluster from Pseudomonas syringae pv. syringae B728a (MIBiG BGC0002060)

Organism: Pseudomonas syringae pv. syringae B728a (NCBI taxon 205918)
Biosynthetic class: PKS, Trans-AT type I
Locus: CP000075.1, positions 5119626-5167579. Evidence linking the locus to the compound: Knock-out studies
Annotation: completeness unknown, quality questionable.

Compounds
secimide: C16H23NO6, 326.1598 Da; SMILES COC(=O)/C(C)=C/C(C)C(=O)C[C@H](O)CC1CC(=O)NC(=O)C1; structure evidence: NMR; Mass spectrometry; Chemical derivatisation; database ids npatlas:NPA033159

Genes, in cluster order
Psyr_4293 (AAY39323.1; 289 aa, - strand): Acyl-CoA thioesterase. EC 3.1.2.2
Psyr_4294 (AAY39324.1; 189 aa, - strand): Histone deacetylase family protein. predicted role: biosynthetic, additional
Psyr_4295 (AAY39325.1; 305 aa, + strand): Histone deacetylase superfamily
Psyr_4296 (AAY39326.1; 424 aa, + strand): HI0933-like protein
Psyr_4297 (AAY39327.1; 442 aa, - strand): Helicase, C-terminal:DEAD/DEAH box helicase, N-terminal. predicted role: other
Psyr_4298 (AAY39328.1; 304 aa, - strand): Protein of unknown function DUF6. predicted role: transport
Psyr_4299 (AAY39329.1; 155 aa, + strand): transcriptional regulator, AsnC family. predicted role: regulatory
Psyr_4300 (AAY39330.1; 204 aa, - strand): DNA polymerase III, epsilon subunit. EC 2.7.7.7
Psyr_4301 (AAY39331.1; 158 aa, - strand): Protein of unknown function DUF88
Psyr_4302 (AAY39332.1; 234 aa, - strand): conserved hypothetical protein
Psyr_4303 (AAY39333.1; 220 aa, + strand): Protein of unknown function UPF0259
Psyr_4304 (AAY39334.1; 380 aa, + strand): Endonuclease/exonuclease/phosphatase
Psyr_4305 (AAY39335.1; 82 aa, + strand): conserved hypothetical protein
Psyr_4306 (AAY39336.1; 65 aa, - strand): conserved hypothetical protein
Psyr_4307 (AAY39337.1; 311 aa, - strand): Protein of unknown function DUF142
Psyr_4308 (AAY39338.1; 518 aa, - strand): conserved hypothetical protein. predicted role: biosynthetic, additional; domains APH
Psyr_4309 (AAY39339.1; 204 aa, - strand): hypothetical protein
Psyr_4310 (AAY39340.1; 311 aa, - strand): hypothetical protein
Psyr_4311 (AAY39341.1; 1055 aa, - strand): Malonyl CoA-acyl carrier protein transacylase. predicted role: biosynthetic; domain order PKS_AT - PKS_AT
Psyr_4312 (AAY39342.1; 2260 aa, - strand): Erythronolide synthase. predicted role: biosynthetic; domain order PKS_KR - cMT - PP-binding - PKS_KS(Trans-AT-KS) - Trans-AT_docking - PKS_PP; EC 2.3.1.94
Psyr_4313 (AAY39343.1; 2393 aa, - strand): Beta-ketoacyl synthase:Beta-ketoacyl synthase:Phosphopantetheine-binding protein. predicted role: biosynthetic; domain order PKS_KR - PKS_PP - PKS_KS(Trans-AT-KS) - PKS_DHt - ACP_beta - PKS_KS(Trans-AT-KS) - PKS_DH2
Psyr_4314 (AAY39344.1; 3231 aa, - strand): Beta-ketoacyl synthase:Beta-ketoacyl synthase:Phosphopantetheine-binding protein. predicted role: biosynthetic; domain order PKS_KS(Trans-AT-KS) - Trans-AT_docking - PKS_DH2 - PKS_KR - PKS_PP - PKS_KS(Trans-AT-KS) - PKS_DHt - B - PP-binding - PKS_KS(Trans-AT-KS) - Trans-AT_docking
Psyr_4315 (AAY39345.1; 658 aa, - strand): Asparagine synthase, glutamine-hydrolyzing. predicted role: biosynthetic, additional; domains GATase_7, Asn_synthase
Psyr_4316 (AAY39346.1; 81 aa, - strand): conserved hypothetical protein. predicted role: biosynthetic, additional; domain order PP-binding
Psyr_4317 (AAY39347.1; 337 aa, - strand): Probable taurine catabolism dioxygenase-like protein. predicted role: biosynthetic, additional; domain order TauD

Assembly line
Module 1 on Psyr_4314 (PKS trans at): ketosynthase - dehydratase - ketoreductase - ACP
Module 2 on Psyr_4314 (PKS trans at): ketosynthase - branching - ACP
Module 3 on Psyr_4314, Psyr_4313 (PKS trans at): ketosynthase - ketoreductase - methyltransferase - ACP
Module 4 on Psyr_4313 (PKS trans at): ketosynthase - ACP
Module 5 on Psyr_4313, Psyr_4312 (PKS trans at): ketosynthase - dehydratase - ketoreductase - methyltransferase - ACP
Module 6 on Psyr_4312 (PKS trans at): ketosynthase - ketoreductase - ACP

References: PMID 33658492